Fam92b: innate immunity interactions
Curated in InnateDB. Organism: Mus musculus.

- Tal1 interacts with Fam92b (physical association; Fam92b dna). chromatin immunoprecipitation assay, hematopoietic progenitor cell, hematopoietic cell line, PMID 19346495